Automatic matches of the figure's words to Homo sapiens gene names (unchecked): VEGFB, IL13, IL4, IL2, TGFB3, VEGFA, PGF, VEGFC, IL12A, TGFB2, TGFB1, EGF, IFNG, NELFCD, IL12B, VEGFD

Caption: Proposed model of how immune response pathways affect clinical outcome in ER- breast cancer. Figure adapted from []. Hypothetical model in which the balance of cytokines in the breast tumour microenvironment determines the relative strength of Th1 and Th2 differentiation. Stronger activation of a Th1 immune response leads to increased production of IL2 and IFNG which mediate formation of M1 macrophages and cytotoxic killer cells, which is tumour inhibitory []. Correspondingly we observe that genes that are upregulated in these pathways are associated with good prognosis (DMFS) in ER- breast cancer (significant associations shown in green). Conversely, stronger activation of a Th2 immune response leads to production of IL13 and TGFB cytokines through an M2 macrophage polarization program. The cytokine TGFB is known to suppress the tumour inhibitory role of Th1 []. Correspondingly, we observe that genes that are upregulated in these pathways confer poor prognosis (DMFS) (significant associations shown in blue). Genes implicated in the Th1 and Th2 pathways were generally anticorrelated, indicative of an unbalanced differentiation program. It follows from this model that simultaneous high Th1 (IL2, IL12, IFNG) and low TGFB would confer better prognosis than either high Th1 or low TGFB alone, in agreement with our observations.
Paper: Improved prognostic classification of breast cancer defined by antagonistic activation patterns of immune response pathway modules. Andrew E Teschendorff, et al. BMC Cancer. 2010;10:604-604. PMC2991308, F8
Pathway figure: Proposed model of how immune response pathways affect clinical outcome in ER- breast cancer
